Curated chemical-gene interactions, Comparative Toxicogenomics Database
Organism: organism not stated

Effects on cell and tissue processes:
- the compound results in decreased surfactant homeostasis (PMID 38518839)

Compound: Taurodeoxycholic Acid (MeSH D013657)
